Characterizing the Network of Drugs and Their Affected Metabolic Subpathways
Characterizing the Network of Drugs and Their Affected Metabolic Subpathways. Chunquan Li, et al. PLoS One. 2012;7(10):e47326. PMC3480395, F2

The circles and rectangles in the network correspond to drugs and metabolic subpathways, respectively. A drug and a metabolic subpathway are connected by an edge if the corresponding drug-affected genes are statistically significantly enriched to the corresponding subpathway. Node size is proportional to the degree of the node. Nodes are colored according to 14 ATC and 11 KEGG pathway categories.
